Zolpidem Predicted Metabolism Pathway (SMP0174792, PW176470)

Organism: Homo sapiens
Category: Metabolite Pathway / Metabolic

Description:
Metabolites of Zolpidem are predicted with biotransformer.

Proteins:
Cytochrome P450 1A2 (CYP1A2, P05177); Cytochrome P450 3A4 (CYP3A4, P08684)

Compounds and other labels in the diagram:
Liver; Zolpidem

References:
PMID 35536252, PMID 2575218, PMID 3755823, PMID 3462722, PMID 11181494, PMID 3460094, PMID 3267210